Reaction: L-Tryptophan + O2 + 6-Methyltetrahydropterin <-> H2O + 5-Hydroxytryptophan + 4-Hydroxy-6-methyltetrahydropterin (SABIO-RK)

Homo sapiens: tryptophan 5-monooxygenase (EC 1.14.16.4), TPH1 (P17752). Source: Properties of tryptophan hydroxylase from human carcinoid tumor (PMID 16654).
  - L-Tryptophan + 6-Methyltetrahydropterin + O2 => 4-Hydroxy-6-methyltetrahydropterin + H2O + 5-Hydroxytryptophan; tissue liver cancer cell; rate law Michaelis-Menten; pH 7.6, 37 °C; Km(6-Methyltetrahydropterin) 5e-05 M, concentration(6-Methyltetrahydropterin) 0 to 0.0002 M, concentration(unknown compound) 0.7 to 0.8 mg/ml, concentration(L-Tryptophan) 0.0002 M
  - O2 + L-Tryptophan + 6-Methyltetrahydropterin => 5-Hydroxytryptophan + H2O + 4-Hydroxy-6-methyltetrahydropterin; tissue liver cancer cell; inhibited by 1,10-Phenanthroline
  - L-Tryptophan + 6-Methyltetrahydropterin + O2 => 5-Hydroxytryptophan + 4-Hydroxy-6-methyltetrahydropterin + H2O; tissue liver cancer cell; inhibited by 1,10-Phenanthroline; rate law Competitive inhibition; pH 7.6, 37 °C; concentration(6-Methyltetrahydropterin) 0.0002 M, concentration(1,10-Phenanthroline) 0 to 2e-06 M, concentration(unknown compound) 0.75 mg/ml, Ki(1,10-Phenanthroline) 8.2e-07 M
  - L-Tryptophan + 6-Methyltetrahydropterin + O2 => 5-Hydroxytryptophan + H2O + 4-Hydroxy-6-methyltetrahydropterin; tissue liver cancer cell; inhibited by 1,10-Phenanthroline; rate law Competitive inhibition; pH 7.6, 37 °C; Ki(1,10-Phenanthroline) 2.6e-06 M, concentration(6-Methyltetrahydropterin) 1.25e-06 to 0.00015 M
  - 6-Methyltetrahydropterin + O2 + L-Tryptophan => 5-Hydroxytryptophan + 4-Hydroxy-6-methyltetrahydropterin + H2O; tissue liver cancer cell; rate law Michaelis-Menten; pH 7.6, 37 °C; concentration(6-Methyltetrahydropterin) 0.0002 M, Km(O2) 0.012, concentration(L-Tryptophan) 0.0002 M, concentration(O2) 0.009 to 0.1, concentration(unknown compound) 0.7 to 0.8 mg/ml
  - O2 + 6-Methyltetrahydropterin + L-Tryptophan => H2O + 5-Hydroxytryptophan + 4-Hydroxy-6-methyltetrahydropterin; tissue liver cancer cell; rate law Allosteric feedback inhibition; pH 7.6, 37 °C; concentration(unknown compound) 0.7 to 0.8 mg/ml, concentration(L-Tryptophan) 0 to 0.0002 M, concentration(6-Methyltetrahydropterin) 0.0002 M, Km(L-Tryptophan) 1.3e-05 M